Reaction: NADH + Trans-Hex-2-enoyl-[acyl-carrier protein] = Hexanoyl-[acp] + NAD(+)
Not balanced or not checked.
Compounds:
- NADH (MNXM10; chebi:57945), C21H27N7O14P2, charge -2, SMILES NC(=O)C1=CN([C@@H]2O[C@H](COP(=O)([O-])OP(=O)([O-])OC[C@H]3O[C@@H](N4C=NC5=C4N=CN=C5N)[C@H](O)[C@@H]3O)[C@@H](O)[C@H]2O)C=CC1
- Trans-Hex-2-enoyl-[acyl-carrier protein] (MNXM728713; biggM:thex2eACP), C17H29N2O8PS*, charge -1, SMILES [*]OP(=O)([O-])OCC(C)(C)C(O)C(=O)NCCC(=O)NCCSC(=O)/C=C/CCC
- Hexanoyl-[acp] (MNXM728619; chebi:5704), C6H11OS*, charge 0, SMILES [*]SC(=O)CCCCC
- NAD(+) (MNXM8; chebi:57540), C21H26N7O14P2, charge -1, SMILES NC(=O)C1=CC=C[N+]([C@@H]2O[C@H](COP(=O)([O-])OP(=O)([O-])OC[C@H]3O[C@@H](N4C=NC5=C4N=CN=C5N)[C@H](O)[C@@H]3O)[C@@H](O)[C@H]2O)=C1

The same reaction in each source database:
- BiGG: Nicotinamide adenine dinucleotide + Hexanoyl-ACP (n-C6:0ACP) = H+ + Nicotinamide adenine dinucleotide - reduced + Trans-Hex-2-enoyl-[acyl-carrier protein]
- BiGG: Hexanoyl-ACP (n-C6:0ACP) + Nicotinamide adenine dinucleotide = H+ + Nicotinamide adenine dinucleotide - reduced + Trans-Hex-2-enoyl-[acyl-carrier protein]

Names: Enoyl-[acyl-carrier-protein] reductase (NADH) (C6:0 forming)(mitochondrial); Enoyl-[acyl-carrier-protein] reductase (NADH) (n-C6:0)
EC numbers: 2.3.1.-
Source identifiers: BiGG EAR60_m, BiGG EAR60x, BiGG EAR60x_1
MetaNetX MNXR97865
